Organism: Dickeya chrysanthemi (Pectobacterium chrysanthemi) (Erwinia chrysanthemi)

Sub-pathway: 2-dehydro-3-deoxy-D-gluconate from pectin
Step 1 of 5: Pectinesterase A, gene pemA, UniProt P0C1A8, EC 3.1.1.11
  [(1->4)-alpha-D-galacturonosyl methyl ester](n) + n H2O = [(1->4)-alpha-D-galacturonosyl](n) + n methanol + n H(+) [RHEA:22380]
  Location: Secreted
Step 2 of 5: Pectate lyase A, gene pelA, UniProt P0C1A2, EC 4.2.2.2
  Eliminative cleavage of (1->4)-alpha-D-galacturonan to give oligosaccharides with 4-deoxy-alpha-D-galact-4-enuronosyl groups at their non-reducing ends.
  Cofactors: Ca(2+)
  Location: Secreted
Step 2 of 5: Pectate lyase B, gene pelB, UniProt P04959, EC 4.2.2.2
  Eliminative cleavage of (1->4)-alpha-D-galacturonan to give oligosaccharides with 4-deoxy-alpha-D-galact-4-enuronosyl groups at their non-reducing ends.
  Cofactors: Ca(2+)
  Location: Secreted
Step 2 of 5: Pectate lyase C, gene pelC, UniProt P11073, EC 4.2.2.2
  Eliminative cleavage of (1->4)-alpha-D-galacturonan to give oligosaccharides with 4-deoxy-alpha-D-galact-4-enuronosyl groups at their non-reducing ends.
  Cofactors: Ca(2+)
  Location: Secreted
  Function: Involved in maceration and soft-rotting of plant tissue.
Step 2 of 5: Pectate lyase D, gene pelD, UniProt P18209, EC 4.2.2.2
  Eliminative cleavage of (1->4)-alpha-D-galacturonan to give oligosaccharides with 4-deoxy-alpha-D-galact-4-enuronosyl groups at their non-reducing ends.
  Cofactors: Ca(2+)
  Location: Secreted
  Function: Involved in maceration and soft-rotting of plant tissue.
Step 2 of 5: Pectate lyase E, gene pelE, UniProt P04960, EC 4.2.2.2
  Eliminative cleavage of (1->4)-alpha-D-galacturonan to give oligosaccharides with 4-deoxy-alpha-D-galact-4-enuronosyl groups at their non-reducing ends.
  Cofactors: Ca(2+)
  Location: Secreted
  Function: Involved in maceration and soft-rotting of plant tissue.
Step 2 of 5: Pectate lyase E, gene pelE, UniProt P0C1A4, EC 4.2.2.2
  Eliminative cleavage of (1->4)-alpha-D-galacturonan to give oligosaccharides with 4-deoxy-alpha-D-galact-4-enuronosyl groups at their non-reducing ends.
  Cofactors: Ca(2+)
  Location: Secreted
  Function: Involved in maceration and soft-rotting of plant tissue. Pectate lyases have been implicated as pathogenicity factors which induce maceration or rotting of plant tissue. PelE is sufficient to induce these effects under laboratory conditions.
Step 2 of 5: Pectate lyase L, gene pelL, UniProt P0C1A6, EC 4.2.2.2
  Eliminative cleavage of (1->4)-alpha-D-galacturonan to give oligosaccharides with 4-deoxy-alpha-D-galact-4-enuronosyl groups at their non-reducing ends.
  Cofactors: Ca(2+)
  Location: Secreted
  Evidence for the pathway: by similarity

Pathway: pectin degradation (glycan metabolism) in Dickeya chrysanthemi (Pectobacterium chrysanthemi) (Erwinia chrysanthemi).
